EC 3.2.1.207: mannosyl-oligosaccharide alpha-1,3-glucosidase (BRENDA) (part 3 of 3)

Protein in Bos taurus: cow [Saxena 1987]; calf [Tabas 1982]; two isoforms derived by alternative spicing, isofoms 2 contains a 22 amino acid insert [Roth 2003]
Reaction and mechanism in Bos taurus: Glc2Man9GlcNAc2-[protein] + H2O = GlcMan9GlcNAc2-[protein] + beta-D-glucopyranose (Glc2Man9GlcNAc2 + H2O = Man9GlcNAc2 + glucose) [Saxena 1987, Tabas 1982]
Natural substrates and products in Bos taurus: Glc2Man9GlcNAc2 + H2O -> Man9GlcNAc2 + alpha-D-glucose [Saxena 1987, Tabas 1982, Roth 2003]
Substrates and products in Bos taurus: 4-methylumbelliferyl alpha-D-glucopyranoside + H2O -> 4-methylumbelliferone + alpha-D-glucopyranose [Saxena 1987]; Glc2Man9GlcNAc2 + 2 H2O -> Man9GlcNAc2 + 2 D-glucose [Saxena 1987, Tabas 1982]
Inhibitors (-) in Bos taurus: Ag+ [Saxena 1987]; Hg2+ [Saxena 1987]; maltose [Saxena 1987]; turanose [Saxena 1987]; p-nitrophenyl-alpha-D-glucoside [Tabas 1982]; p-nitrophenyl-alpha-D-mannoside [Tabas 1982]; p-nitrophenyl-beta-D-glucoside [Tabas 1982]; p-nitrophenyl-beta-D-mannoside [Tabas 1982]
KM in Bos taurus: 0.013 mM for 4-methylumbelliferyl alpha-D-glucopyranoside [Saxena 1987]
Specific activity in Bos taurus: 0.096 µmol/min/mg (4-methylumbelliferyl alpha-D-glucopyranoside as substrate) [Saxena 1987]
Localisation in Bos taurus: microsome [Saxena 1987]; endoplasmic reticulum (rough and smooth) [Tabas 1982]
Source tissue in Bos taurus: mammary gland [Saxena 1987]; liver [Tabas 1982]
Post-translational modification in Bos taurus: glycoprotein (N-linked oligosaccharides, high mannose type) [Saxena 1987]
Subunits in Bos taurus: tetramer (4 * 63000-65000, SDS-PAGE, comparison with other values) [Saxena 1987]
Molecular weight in Bos taurus: 260000-290000 Da (gel filtration) [Saxena 1987]
pH optimum in Bos taurus: 6.5-7 [Saxena 1987]; 6.7 [Tabas 1982]
Stability in Bos taurus: glycerol, stabilization [Tabas 1982]

Protein in Candida albicans: ROT2 (Q5A4X3) [Mora-Montes 2007]; CWH41 (Q2V621) [Torre-Bouscoulet 2004]
Substrates and products in Candida albicans: 4-methylumbellyferyl alpha-D-glucopyranoside + H2O -> 4-methylumbelliferone + D-glucose [Torre-Bouscoulet 2004]; GlcMan9GlcNAc2 + H2O -> D-glucose + Man9GlcNAc2 [Torre-Bouscoulet 2004]; nigerose + H2O -> 2 D-glucose [Torre-Bouscoulet 2004]
Inhibitors (-) in Candida albicans: 1-deoxynojirimycin (0.01 mM, 60% inhibition) [Torre-Bouscoulet 2004]; 6-deoxy-D-glucose [Torre-Bouscoulet 2004]; australine (0.01 mM, 20% inhibition) [Torre-Bouscoulet 2004]; bromoconduritol (0.01 mM, 40% inhibition) [Torre-Bouscoulet 2004]; castanospermine (0.01 mM, 10% inhibition) [Torre-Bouscoulet 2004]; D-glucose [Torre-Bouscoulet 2004]
IC50 in Candida albicans: 0.4 mM for 6-deoxy-D-glucose (pH 7.5, 37°C) [Torre-Bouscoulet 2004]; 1.3 mM for D-glucose (pH 7.5, 37°C) [Torre-Bouscoulet 2004]
KM in Candida albicans: 0.055 mM for 4-methylumbellyferyl alpha-D-glucopyranoside (pH 7.5, 37°C) [Torre-Bouscoulet 2004]
Function in Candida albicans: physiological function (enzyme null mutants tend to aggregate, display reduced growth rates, have a lower content of cell wall phosphomannan and other changes in cell wall composition, underglycosylated beta-N-acetylhexosaminidase, and have a constitutively activated PKC-Mkc1 cell wall integrity pathway. Cells are also attenuated in virulence in a murine model of systemic infection and stimulated an altered pro- and anti-inflammatory cytokine profile from human monocytes) [Mora-Montes 2007]
Localisation in Candida albicans: endoplasmic reticulum [Mora-Montes 2007]
Subunits in Candida albicans: x * 47000, SDS-PAGE [Torre-Bouscoulet 2004]
pH optimum in Candida albicans: 7.5 [Torre-Bouscoulet 2004]
Temperature optimum in Candida albicans: 37 °C [Torre-Bouscoulet 2004]
Purification in Candida albicans: partial [Torre-Bouscoulet 2004]
Names used in Candida albicans: ROT2 [Mora-Montes 2007]; CWH41 [Torre-Bouscoulet 2004]

Protein in Arabidopsis thaliana: PSL5 (Q9FN05) [Soussillane 2009]; PSL4 and PSL5 encode for the beta- and alpha-subunit, respectively [Lu 2009]; studied in [von Numers 2010]
Substrates and products in Arabidopsis thaliana: Glc2Man9GlcNAc2 + 2 H2O -> Man9GlcNAc2 + 2 D-glucose (product: enzyme expression in Schizosaccharomyces pombe mutants either glucosidase II-alpha or both glucosidase II-alpha and -beta minus after cells transformed with the cDNA sequences of Arabidopsis thaliana glucosidase II-alpha encoding gene) [Soussillane 2009]; GlcMan9GlcNAc + H2O -> Man9GlcNAc + D-glucose (product: enzyme expression in Schizosaccharomyces pombe mutants either glucosidase II-alpha or both glucosidase II-alpha and -beta minus after cells transformed with the cDNA sequences of Arabidopsis thaliana glucosidase II-alpha encoding gene) [Soussillane 2009]
Function in Arabidopsis thaliana: physiological function (alpha- and beta-subunits of endoplasmic reticulum resident glucosidase II are essential for stable accumulation and quality control of the elf18 receptor EFR but not the flg22 receptor FLS2, overview. Subunit GIIalpha mediates the catalytic activity of the enzyme whereas subunit GIIbeta directly interacts with and holds GIIalpha in the ER through its ER retention signal. Subunit GIIbeta is required for EFR-mediated anthocyanin repression) [Lu 2009]; malfunction (loss-of-function in the Arabidopsis thaliana glucosidaseII beta-subunit gene confers an polypeptide elf18-insensitive phenotype) [von Numers 2010]; physiological function (glucosidaseII beta-subunit is required for EFR (a plasma-membrane immunity receptor) function) [von Numers 2010]
Localisation in Arabidopsis thaliana: endoplasmic reticulum (in most species the endoplasmic reticulum localization is mediated by the glucosidase II-beta subunit) [Soussillane 2009]; endoplasmic reticulum lumen [Lu 2009]
Variants in Arabidopsis thaliana: rsw3 (Substitution of Ser599 by a Phe residue, inactivation of the alpha-subunit under non-permissive temperature because mutant is strongly temperature-sensitive) [Soussillane 2009]; construction of psl knockout mutants, EFR-mediated signaling is severely impaired in strong subunit beta psl4 mutant plants, and partially and differentially impaired in weak psl5, gIIalpha, mutant plants. EFR signaling is partially and differentially impaired without a significant decrease of the receptor steady-state levels in 2 weakly dysfunctional gIIalpha alleles, designated psl5-1 and rsw3. Phenotypes, overview [Lu 2009]
Subunits in Arabidopsis thaliana: heterodimer (alphabeta) [Soussillane 2009]
Molecular weight in Arabidopsis thaliana: 104000 Da (deduced from cDNA sequences of Arabidopsis thaliana glucosidase II-alpha encoding gene) [Soussillane 2009]; 117000 Da (molecular mass of protein extract of both glucosidase II-alpha and -beta minus Schizosaccharomyces pombe mutant cells after cells transformed with the cDNA sequences of Arabidopsis thaliana glucosidase II-alpha encoding gen and after deglycosylation) [Soussillane 2009]; 119000 Da (western blot analysis of protein extract of both glucosidase II-alpha and -beta minus Schizosaccharomyces pombe mutant cells after cells transformed with the cDNA sequences of Arabidopsis thaliana glucosidase II-alpha encoding gene) [Soussillane 2009]
Thermal stability in Arabidopsis thaliana: 30 °C (non-permissive stability) [Soussillane 2009]
Cloning in Arabidopsis thaliana: expression in Schizosaccharomyces pombe mutants either glucosidase II-alpha or both glucosidase II-alpha and -beta minus, vector pTOTO, vector pREP3X, vector pSGP72 [Soussillane 2009]
Names used in Arabidopsis thaliana: glucosidase II [Soussillane 2009, Lu 2009]; plant glucosidase [Soussillane 2009]; glucosidase II beta-subunit [von Numers 2010]

Protein in Apis cerana indica: HBGase II (J9SJ08) [Kaewmuangmoon 2013]
Substrates and products in Apis cerana indica: maltotriose + 2 H2O -> 3 D-glucose [Kaewmuangmoon 2013]; sucrose + H2O -> 2 D-glucose [Kaewmuangmoon 2013]
KM in Apis cerana indica: 15.3 mM for sucrose (pH 5.5, 37°C) [Kaewmuangmoon 2013]; 26.7 mM for maltotriose (pH 5.5, 37°C) [Kaewmuangmoon 2013]
kcat in Apis cerana indica: 26.6 s-1 for maltotriose (pH 5.5, 37°C) [Kaewmuangmoon 2013]; 845 s-1 for sucrose (pH 5.5, 37°C) [Kaewmuangmoon 2013]
kcat/KM in Apis cerana indica: 1 mM-1 s-1 for maltotriose (pH 5.5, 37°C) [Kaewmuangmoon 2013]; 55.4 mM-1 s-1 for sucrose (pH 5.5, 37°C) [Kaewmuangmoon 2013]
Localisation in Apis cerana indica: extracellular [Kaewmuangmoon 2013]
Source tissue in Apis cerana indica: egg (and larva, lower transcript expression level than in larvae and pupae) [Kaewmuangmoon 2013]; larva (and pupa, highest transcript expression) [Kaewmuangmoon 2013]; pupa (and larva, highest transcript expression) [Kaewmuangmoon 2013]
pH optimum in Apis cerana indica: 3.5 [Kaewmuangmoon 2013]
pH range in Apis cerana indica: 3.5-5 (more than 80% of maximum activity) [Kaewmuangmoon 2013]
Temperature optimum in Apis cerana indica: 45 °C [Kaewmuangmoon 2013]
Temperature range in Apis cerana indica: 40-55 °C (more than 80% of maximum activity) [Kaewmuangmoon 2013]
pH stability in Apis cerana indica: 4-8 (more than 80% of maximum activity) [Kaewmuangmoon 2013]
Thermal stability in Apis cerana indica: 25-65 °C (more than 80% of maximum activity) [Kaewmuangmoon 2013]
Cloning in Apis cerana indica: expression in Pichia pastoris [Kaewmuangmoon 2013]
Names used in Apis cerana indica: HGBase II [Kaewmuangmoon 2013]

Protein in Aspergillus oryzae: studied in [Watanabe 2009]
Natural substrates and products in Aspergillus oryzae: glucosidase II is a glycoprotein-processing enzyme that successively cleaves two alpha1,3-linked glucose residues from N-linked oligosaccharides in the endoplasmic reticulum [Watanabe 2009]
Substrates and products in Aspergillus oryzae: 4-nitrophenyl alpha-D-glucopyranoside + H2O -> 4-nitrophenol + D-glucopyranose [Watanabe 2009]; Glc2Man9GlcNAc2 + H2O -> GlcMan9GlcNAc2 + D-glucopyranose (synthetic methotrexate-coupled glycan substrate, G1M9-MTX) [Watanabe 2009]; GlcMan9GlcNAc2 + H2O -> Man9GlcNAc2 + D-glucopyranose (synthetic methotrexate-coupled glycan substrate, G2M9-MTX) [Watanabe 2009]; the mutant lacking the beta-subunit is inactive with both Glc2Man9GlcNAc2 and GlcMan9GlcNAc2 [Watanabe 2009]
Inhibitors (-) in Aspergillus oryzae: deoxynojirimycin (an alpha-glucosidase-specific inhibitor) [Watanabe 2009]
Localisation in Aspergillus oryzae: endoplasmic reticulum membrane [Watanabe 2009]
Variants in Aspergillus oryzae: construction of strains of gene disruptants lacking either the glucosidase II alpha- or beta-subunit. The mutant lacking the beta-subunit is inactive with both Glc2Man9GlcNAc2 and Glc1Man9GlcNAc2, but activity can be restored by adding the beta-subunit fraction, overview [Watanabe 2009]
Subunits in Aspergillus oryzae: heterodimer (the enzyme is a heterodimer whose alpha-subunit contains a glycosidase active site, while the beta-subunit confers the substrate specificity toward di- and monoglucosylated glycans on the glucose-trimming activity of the alpha-subunit) [Watanabe 2009]
pH optimum in Aspergillus oryzae: 7.4 (assay at) [Watanabe 2009]
Temperature optimum in Aspergillus oryzae: 37 °C (assay at) [Watanabe 2009]
Cloning in Aspergillus oryzae: genes Aogls2alpha and/or Aogls2beta encdoing the alpha- und beta-subunit, cloning and expression in Escherichia coli strain DH5alpha [Watanabe 2009]
Names used in Aspergillus oryzae: glucosidase II [Watanabe 2009]

Protein in Porphyridium sp.: studied in [Levy-Ontman 2015]
Substrates and products in Porphyridium sp.: D-Glc-(1->3)-alpha-D-Man-(1->2)-alpha-D-Man-(1->2)-alpha-D-Man-(1->3)-[alpha-D-Man-(1->2)-alpha-D-Man-(1->3)-[alpha-D-Man-(1->2)-alpha-D-Man-(1->6)]-alpha-D-Man-(1->6)]-alpha-D-Man-(1->4)-beta-D-GlcNAc-(1->4)-beta-D-GlcNAc + H2O -> alpha-D-Man-(1->2)-alpha-D-Man-(1->2)-alpha-D-Man-(1->3)-[alpha-D-Man-(1->2)-alpha-D-Man-(1->3)-[alpha-D-Man-(1->2)-alpha-D-Man-(1->6)]-alpha-D-Man-(1->6)]-alpha-D-Man-(1->4)-beta-D-GlcNAc-(1->4)-beta-D-GlcNAc + D-glucose (preferred substrate) [Levy-Ontman 2015]; D-Glc-(1->3)-alpha-D-Man-(1->2)-alpha-D-Man-(1->2)-alpha-D-Man-(1->3)-[alpha-D-Man-(1->3)-[alpha-D-Man-(1->6)]-alpha-D-Man-(1->6)]-alpha-D-Man-(1->4)-beta-D-GlcNAc-(1->4)-beta-D-GlcNAc + H2O -> alpha-D-Man-(1->2)-alpha-D-Man-(1->2)-alpha-D-Man-(1->3)-[alpha-D-Man-(1->3)-[alpha-D-Man-(1->6)]-alpha-D-Man-(1->6)]-alpha-D-Man-(1->4)-beta-D-GlcNAc-(1->4)-beta-D-GlcNAc + D-glucose (less than 10of the activity with alpha-D-Glc-(1->3)-alpha-D-Man-(1->2)-alpha-D-Man-(1->2)-alpha-D-Man-(1->3)-[alpha-D-Man-(1->2)-alpha-D-Man-(1->3)-[alpha-D-Man-(1->2)-alpha-D-Man-(1->6)]-alpha-D-Man-(1->6)]-alpha-D-Man-(1->4)-beta-D-GlcNAc-(1->4)-beta-D-GlcNAc) [Levy-Ontman 2015]; D-Glc-(1->3)-alpha-D-Man-(1->2)-alpha-D-Man-(1->2)-alpha-D-Man-(1->3)-[alpha-D-Man-(1->6)]-alpha-D-Man-(1->4)-beta-D-GlcNAc-(1->4)-beta-D-GlcNAc + H2O -> alpha-D-Man-(1->2)-alpha-D-Man-(1->2)-alpha-D-Man-(1->3)-[alpha-D-Man-(1->6)]-alpha-D-Man-(1->4)-beta-D-GlcNAc-(1->4)-beta-D-GlcNAc + D-glucose (less than 5% of the activity with alpha-D-Glc-(1->3)-alpha-D-Man-(1->2)-alpha-D-Man-(1->2)-alpha-D-Man-(1->3)-[alpha-D-Man-(1->2)-alpha-D-Man-(1->3)-[alpha-D-Man-(1->2)-alpha-D-Man-(1->6)]-alpha-D-Man-(1->6)]-alpha-D-Man-(1->4)-beta-D-GlcNAc-(1->4)-beta-D-GlcNAc) [Levy-Ontman 2015]
Metals and ions in Porphyridium sp.: NaCl (optimum activity in presence of 0.1-0.2 M, inhibitory above 0.2 M) [Levy-Ontman 2015]
Inhibitors (-) in Porphyridium sp.: 1-deoxynojirimycin (0.1 mM, complete inhibition) [Levy-Ontman 2015]; D-glucose (10 mM, 75% inhibition) [Levy-Ontman 2015]; NaCl (optimum activity in presence of 0.1-0.2 M, inhibitory above 0.2 M) [Levy-Ontman 2015]
Localisation in Porphyridium sp.: membrane [Levy-Ontman 2015]
Subunits in Porphyridium sp.: x * 125000, alpha-subunit, x * 58000, beta-subunit, calculated from sequence [Levy-Ontman 2015]
pH optimum in Porphyridium sp.: 6.5-7.5 [Levy-Ontman 2015]
Temperature optimum in Porphyridium sp.: 30-42 °C [Levy-Ontman 2015]
Names used in Porphyridium sp.: GANAB [Levy-Ontman 2015]

Protein in Leishmania mexicana: studied in [Stigliano 2011]
Substrates and products in Leishmania mexicana: GlcNAcalpha(1->3)GlcNAcalpha(1->3)Manalpha(1->2)Manalpha(1->2)Manalpha(1->3)[Manalpha(1->2)Manalpha(1->6)[Manalpha(1->2)Manalpha(1->3)]Manalpha(1->6)]Manbeta(1->4)GlcNAcbeta(1->4)GlcNAc + H2O -> GlcNAcalpha(1->3)Manalpha(1->2)Manalpha(1->2)Manalpha(1->3)[Manalpha(1->2)Manalpha(1->6)[Manalpha(1->2)Manalpha(1->3)]Manalpha(1->6)]Manbeta(1->4)GlcNAcbeta(1->4)GlcNAc + D-glucose [Stigliano 2011]; GlcNAcalpha(1->3)Manalpha(1->2)Manalpha(1->2)Manalpha(1->3)[Manalpha(1->2)Manalpha(1->6)[Manalpha(1->2)Manalpha(1->3)]Manalpha(1->6)]Manbeta(1->4)GlcNAcbeta(1->4)GlcNAc + H2O -> Manalpha(1->2)Manalpha(1->2)Manalpha(1->3)[Manalpha(1->2)Manalpha(1->6)[Manalpha(1->2)Manalpha(1->3)]Manalpha(1->6)]Manbeta(1->4)GlcNAcbeta(1->4)GlcNAc + D-glucose [Stigliano 2011]
Inhibitors (-) in Leishmania mexicana: 1-deoxynojirimycin [Stigliano 2011]
Expression in Leishmania mexicana: down-regulated (in live Schizosaccharomyces pombe cells, a decrease in the number of mannoses in the glycan results in decreased glucosidase II activity) [Stigliano 2011]
Localisation in Leishmania mexicana: endoplasmic reticulum [Stigliano 2011]
Variants in Leishmania mexicana: E114A (inactive towards Glc1Man9GlcNAc2) [Stigliano 2011]; E73A (inactive towards Glc1Man9GlcNAc2) [Stigliano 2011]
Subunits in Leishmania mexicana: heterodimer (the alpha subunit bears the active site, and the beta subunit modulates the subunit alpha activity through its C-terminal mannose 6-phosphate receptor homologous domain) [Stigliano 2011]
Names used in Leishmania mexicana: GII [Stigliano 2011]; glucosidase II [Stigliano 2011]

Protein in Vigna radiata: mung bean [Kaushal 1988, Kaushal 1990]
Substrates and products in Vigna radiata: 4-methylumbelliferyl-alpha-D-glucopyranoside + H2O -> 4-methylumbelliferone + alpha-D-glucose [Kaushal 1988]
Inhibitors (-) in Vigna radiata: 2,6-dideoxy-2,6-imino-7-O-(beta-D-glucopyranosyl)-D-glycero-L-glucoheptitol (MDL) [Kaushal 1988]; castanospermine [Kaushal 1988]; 1-deoxynojirimycin [Kaushal 1990]; 2,6-dideoxy-2,6-imino-7-O-(beta-D-glucopyranosyl)-D-glycero-L-glucoheptitol [Kaushal 1990]; nigerose [Kaushal 1990]
Molecular weight in Vigna radiata: 220000 Da (gel filtration) [Kaushal 1990]
pH optimum in Vigna radiata: 6.8-7.5 [Kaushal 1990]
pH stability in Vigna radiata: 6 (inactivation below) [Kaushal 1990]

Protein in Schizosaccharomyces pombe 972: gtb1 (Q9USH8) (glucosidase 2 subunit beta) [Olson 2015]; gls2 (Q9US55) (subunit alpha) [Okuyama 2017]
Substrates and products in Schizosaccharomyces pombe 972: GlcMan9GlcNAc + H2O -> D-glucose + Man9GlcNAc [Olson 2015]; Glc2Man9GlcNAc2 + H2O -> GlcMan9GlcNAc2 + D-glucose [Okuyama 2017]; maltohexaose + H2O -> maltopentaose + D-glucose [Okuyama 2017]; maltose + H2O -> 2 D-glucose [Okuyama 2017]; enzyme hydrolyzes alpha-(1->3)- and also alpha-(1->2)-, alpha-(1->4)-, and alpha-(1->6)-glucosidic linkages, and 4-nitrophenyl alpha-D-glucoside [Okuyama 2017]; nigerose + H2O -> 2 D-glucose [Okuyama 2017]

Protein in Solanum tuberosum: O24375 [Taylor 2000]
Substrates and products in Solanum tuberosum: Glc2Man9GlcNAc2 + H2O -> GlcMan9GlcNAc2 + D-glucose [Taylor 2000]
Function in Solanum tuberosum: physiological function (MAL1 down-regulation produces an extremely stunted phenotype with curled leaves and tuber yield is decreased by 90% compared to control values. Plants with down-regulated glucosidase II activity show a greater degree of plasmolysis, and an increase in the size of mesophyll intracellular spaces in leaves. Cell walls also change in structure as a result of MAL1 down-regulation. In leaves from antisense lines, the steady-state transcript level corresponding to the endoplasmic reticulum chaperone, BiP, is enhanced) [Taylor 2000]
Localisation in Solanum tuberosum: endoplasmic reticulum [Taylor 2000]
Source tissue in Solanum tuberosum: leaf [Taylor 2000]; tuber [Taylor 2000]
Names used in Solanum tuberosum: Mal1 [Taylor 2000]

Protein in Thermochaetoides thermophila: G0SG42, G0S9M2 (G0SG42 i.e. alpha-subunit, G0S9M2 i.e. beta-subunit) [Satoh 2016a, Satoh 2016b]
Variants in Thermochaetoides thermophila: D556A (inactive) [Satoh 2016b]
Subunits in Thermochaetoides thermophila: heterodimer (1 * alpha subunit, 1 * beta-subunit, crystallization data) [Satoh 2016a]
Crystal structure in Thermochaetoides thermophila: structure of a complex formed between the alpha-subunit GIIa and the GIIa-binding domain of the beta-subunit GIIb. GIIa forms a heterodimeric structure through its distal C-terminal domain [Satoh 2016a]; crystal structures of the catalytic alpha subunit complexed with two different glucosyl ligands containing the scissile bonds of first and second-step reactions. The nonreducing terminal disaccharide moieties of the two kinds of substrates can be accommodated in a gourd-shaped bilocular pocket [Satoh 2016b]
Names used in Thermochaetoides thermophila: CTHT_0046400 (gene name, beta-subunit) [Satoh 2016a]; CTHT_0064960 (gene name, alpha-subunit) [Satoh 2016a]

Protein in Saccharomyces cerevisiae: one isoform [Roth 2003]; studied in [Wilkinson 2006]
Natural substrates and products in Saccharomyces cerevisiae: Glc2Man9GlcNAc2 + H2O -> Man9GlcNAc2 + alpha-D-glucose [Roth 2003]; the GTB1 subunit of glucosidase II is required for glycoprotein processing in the endoplasmic reticulum, specifically required for the final glucose-trimming event during normal glycoprotein processing [Wilkinson 2006]
Localisation in Saccharomyces cerevisiae: endoplasmic reticulum (lumen) [Wilkinson 2006]
Names used in Saccharomyces cerevisiae: GTB1 (subunit of glucosidase II required for glycoprotein processing in the endoplasmic reticulum) [Wilkinson 2006]

Protein in Aspergillus oryzae RIB 40: studied in [Watanabe 2009]
Natural substrates and products in Aspergillus oryzae RIB 40: glucosidase II is a glycoprotein-processing enzyme that successively cleaves two alpha1,3-linked glucose residues from N-linked oligosaccharides in the endoplasmic reticulum [Watanabe 2009]
Substrates and products in Aspergillus oryzae RIB 40: 4-nitrophenyl alpha-D-glucopyranoside + H2O -> 4-nitrophenol + D-glucopyranose [Watanabe 2009]; Glc2Man9GlcNAc2 + H2O -> GlcMan9GlcNAc2 + D-glucopyranose (synthetic methotrexate-coupled glycan substrate, G1M9-MTX) [Watanabe 2009]; GlcMan9GlcNAc2 + H2O -> Man9GlcNAc2 + D-glucopyranose (synthetic methotrexate-coupled glycan substrate, G2M9-MTX) [Watanabe 2009]; the mutant lacking the beta-subunit is inactive with both Glc2Man9GlcNAc2 and GlcMan9GlcNAc2 [Watanabe 2009]

Protein in Sporothrix schenckii EH206: studied in [Torres-Rodriguez 2012]
Substrates and products in Sporothrix schenckii EH206: isomaltose + H2O -> ? (digested at barely detectable level) [Torres-Rodriguez 2012]; kojibiose + H2O -> ? [Torres-Rodriguez 2012]; maltose + H2O -> ? [Torres-Rodriguez 2012]; nigerose + H2O -> ? (preferred substrate over kojibiose, trehalose, and isomaltose (clear preference of the enzyme for the alpha1,3 bond)) [Torres-Rodriguez 2012]; trehalose + H2O -> ? (digested at barely detectable level) [Torres-Rodriguez 2012]

Protein in Oryza sativa: Os01g0276800 (Q5NBP9) (beta-subunit) [Cui 2016]
Function in Oryza sativa: physiological function (compared to wild-type, a Gas2 RNAi cell line is much more sensitive to dithiothreitol treatment and has higher levels of autophagy. Both caspase-3 and heat-stressed cell suspension lysate can cleave Gas2, producing a 14 kDa N-terminal fragment. Conditional expression of this C-terminal fragment results in enhanced caspase-3-like activity in the protoplasts under heat stress) [Cui 2016]
Localisation in Oryza sativa: endoplasmic reticulum [Cui 2016]
Names used in Oryza sativa: GAS2 [Cui 2016]; s01g0276800 (gene name, beta-subunit) [Cui 2016]

Protein in Dictyostelium discoideum: modA (Q94502) [Ebert 1989]
Function in Dictyostelium discoideum: physiological function (lack of ModA activity does not prevent intracellular transport and proteolytic processing of the lysosomal enzymes, alpha-mannosidase and beta-glucosidase, but slows down the rate at which the glucosylated precursors leave the rough endoplasmic reticulum. Enzymes N-acetylglucosaminidase and acid phosphatase are secreted much less efficiently from lysosomal compartments by the mutant strain) [Ebert 1989]
Localisation in Dictyostelium discoideum: endoplasmic reticulum [Ebert 1989]
Names used in Dictyostelium discoideum: ModA [Ebert 1989]

Protein in Candida albicans ATCC 26555: CWH41 (Q2V621) [Torre-Bouscoulet 2004]
Substrates and products in Candida albicans ATCC 26555: 4-methylumbellyferyl alpha-D-glucopyranoside + H2O -> 4-methylumbelliferone + D-glucose [Torre-Bouscoulet 2004]; GlcMan9GlcNAc2 + H2O -> D-glucose + Man9GlcNAc2 [Torre-Bouscoulet 2004]; nigerose + H2O -> 2 D-glucose [Torre-Bouscoulet 2004]

Protein in Trichoderma reesei: studied in [Geysens 2005]
Natural substrates and products in Trichoderma reesei: the enzyme is involved in the processing of protein-linked N-glycans in the endoplasmic reticulum of filamentous fungi [Geysens 2005]
Cloning in Trichoderma reesei: cloning and characterization of the glucosidase II alpha subunit gene [Geysens 2005]

Protein in Trypanosoma brucei: studied in [Jones 2005]
Natural substrates and products in Trypanosoma brucei: deletion of the glucosidase II gene in Trypanosoma brucei reveals novel N-glycosylation mechanisms in the biosynthesis of variant surface glycoprotein [Jones 2005]
Source tissue in Trypanosoma brucei: bloodstream form [Jones 2005]

Protein in Ustilago maydis: studied in [Schirawski 2005]
Natural substrates and products in Ustilago maydis: endoplasmic reticulum glucosidase II is required for pathogenicity of Ustilago maydis [Schirawski 2005]
Names used in Ustilago maydis: endoplasmic reticulum glucosidase II [Schirawski 2005]

Protein in Drosophila melanogaster: one isoform [Roth 2003]
Natural substrates and products in Drosophila melanogaster: Glc2Man9GlcNAc2 + H2O -> Man9GlcNAc2 + alpha-D-glucose [Roth 2003]

Protein in Trichoderma reesei RUT C-30: studied in [Geysens 2005]
Natural substrates and products in Trichoderma reesei RUT C-30: the enzyme is involved in the processing of protein-linked N-glycans in the endoplasmic reticulum of filamentous fungi [Geysens 2005]

Protein in Mus musculus C57BL/6: Ganab (Q8BHN3) [Anji 2015]
Substrates and products in Mus musculus C57BL/6: the catalytic enzyme alpha subunit, with the help of mannose 6-phosphate receptor homology domain of the beta-subunit, sequentially hydrolyzes two alpha1-3-linked glucose residues in the second step of N-linked oligosaccharide-mediated protein folding [Anji 2015]

Protein in Candida albicans ATCC MYA-2876: ROT2 (Q5A4X3) [Mora-Montes 2007]

Protein in Thermochaetoides thermophila DSM 1495: G0SG42, G0S9M2 (G0SG42 i.e. alpha-subunit, G0S9M2 i.e. beta-subunit) [Satoh 2016a, Satoh 2016b]

References:
[Kaushal 1988] Kaushal, G.P.; Pan, Y.T.; Tropea, J.E.; Mitchell, M.; Liu, P.; Elbein, A.D. Selective inhibition of glycoprotein-processing enzymes. Differential inhibition of glucosidases I and II in cell culture (1988), J. Biol. Chem., 263, 17278-17283.
[Saxena 1987] Saxena, S.; Shailubhai, K.; Dong-Yu, B.; Vijay, I.K. Purification and characterization of glucosidase II involved in N-linked glycoprotein processing in bovine mammary gland (1987), Biochem. J., 247, 563-570.
[Tabas 1982] Tabas, I.; Kornfeld, S. N-Asparagine-linked oligosaccharides: processing (1982), Methods Enzymol., 83, 416-429.
[Kaushal 1990] Kaushal, G.P.; Pastuszak, I.; Hatanka, K.; Elbein, A.D. Purification to homogeneity and properties of glucosidase II from mung bean seedlings and suspension-cultured soybean cells (1990), J. Biol. Chem., 265, 16271-16279.
[Roth 2003] Roth, J.; Ziak, M.; Zuber, C. The role of glucosidase II and endomannosidase in glucose trimming of asparagine-linked oligosaccharides (2003), Biochimie, 85, 287-294.
[Geysens 2005] Geysens, S.; Pakula, T.; Uusitalo, J.; Dewerte, I.; Penttilae, M.; Contreras, R. Cloning and characterization of the glucosidase II alpha subunit gene of Trichoderma reesei: a frameshift mutation results in the aberrant glycosylation profile of the hypercellulolytic strain Rut-C30 (2005), Appl. Environ. Microbiol., 71, 2910-2924.
[Jones 2005] Jones, D.C.; Mehlert, A.; Guether, M.L.; Ferguson, M.A. Deletion of the glucosidase II gene in Trypanosoma brucei reveals novel N-glycosylation mechanisms in the biosynthesis of variant surface glycoprotein (2005), J. Biol. Chem., 280, 35929-35942.
[Wilkinson 2006] Wilkinson, B.M.; Purswani, J.; Stirling, C.J. Yeast GTB1 encodes a subunit of glucosidase II required for glycoprotein processing in the endoplasmic reticulum (2006), J. Biol. Chem., 281, 6325-6333.
[Schirawski 2005] Schirawski, J.; Boehnert, H.U.; Steinberg, G.; Snetselaar, K.; Adamikowa, L.; Kahmann, R. Endoplasmic reticulum glucosidase II is required for pathogenicity of Ustilago maydis (2005), Plant Cell, 17, 3532-3543.
[Soussillane 2009] Soussillane, P.; D'Alessio, C.; Paccalet, T.; Fitchette, A.-C.; Parodi, A.J.; Williamson, R.; Plasson, C.; Faye, L.; Gomord, V. N-glycan trimming by glucosidase II is essential for Arabidopsis development (2009), Glycoconj. J., 26, 597-607.
[Watanabe 2009] Watanabe, T.; Totani, K.; Matsuo, I.; Maruyama, J.; Kitamoto, K.; Ito, Y. Genetic analysis of glucosidase II beta-subunit in trimming of high-mannose-type glycans (2009), Glycobiology, 19, 834-840.
[Lu 2009] Lu, X.; Tintor, N.; Mentzel, T.; Kombrink, E.; Boller, T.; Robatzek, S.; Schulze-Lefert, P.; Saijo, Y. Uncoupling of sustained MAMP receptor signaling from early outputs in an Arabidopsis endoplasmic reticulum glucosidase II allele (2009), Proc. Natl. Acad. Sci. USA, 106, 22522-22527.
[Torres-Rodriguez 2012] Torres-Rodriguez, B.I.; Flores-Berrout, K.; Villagomez-Castro, J.C.; Lopez-Romero, E. Purification and partial biochemical characterization of a membrane-bound type II-like alpha-glucosidase from the yeast morphotype of Sporothrix schenckii (2012), Antonie van Leeuwenhoek, 101, 313-322.
[Stigliano 2011] Stigliano, I.D.; Alculumbre, S.G.; Labriola, C.A.; Parodi, A.J.; DAlessio, C. Glucosidase II and N-glycan mannose content regulate the half-lives of monoglucosylated species in vivo (2011), Mol. Biol. Cell, 22, 1810-1823.
[von Numers 2010] von Numers, N.; Survila, M.; Aalto, M.; Batoux, M.; Heino, P.; Palva, E.T.; Li, J. Requirement of a homolog of glucosidase II beta-subunit for EFR-mediated defense signaling in Arabidopsis thaliana (2010), Mol. Plant, 3, 740-750.
[Anji 2015] Anji, A.; Miller, H.; Raman, C.; Phillips, M.; Ciment, G.; Kumari, M. Expression of alpha-subunit of alpha-glucosidase II in adult mouse brain regions and selected organs (2015), J. Neurosci. Res., 93, 82-93.
[Ebert 1989] Ebert, D.; Bush, J.; Dimond, R.; Cardelli, J. Biogenesis of lysosomal enzymes in the alpha-glucosidase II-deficient modA mutant of Dictyostelium discoideum Retention of alpha-1,3-linked glucose on N-linked oligosaccharides delays intracellular transport but does not alter sorting of alpha-mannosidase or beta-glucosidase (1989), Arch. Biochem. Biophys., 273, 479-490 .
[Olson 2015] Olson, L.; Orsi, R.; Peterson, F.; Parodi, A.; Kim, J.; DAlessio, C.; Dahms, N. Crystal structure and functional analyses of the lectin domain of glucosidase II insights into oligomannose recognition (2015), Biochemistry, 54, 4097-4111 .
[Okuyama 2017] Okuyama, M.; Miyamoto, M.; Matsuo, I.; Iwamoto, S.; Serizawa, R.; Tanuma, M.; Ma, M.; Klahan, P.; Kumagai, Y.; Tagami, T.; Kimura, A. Substrate recognition of the catalytic alpha-subunit of glucosidase II from Schizosaccharomyces pombe (2017), Biosci. Biotechnol. Biochem., 81, 1503-1511 .
[Kaewmuangmoon 2013] Kaewmuangmoon, J.; Kilaso, M.; Leartsakulpanich, U.; Kimura, K.; Kimura, A.; Chanchao, C. Expression of a secretory beta-glucosidase II from Apis cerana indica in Pichia pastoris and its characterization (2013), BMC Biotechnol., 13, 16 .
[Mora-Montes 2007] Mora-Montes, H.; Bates, S.; Netea, M.; Di­az-Jimenez, D.; Lopez-Romero, E.; Zinker, S.; Ponce-Noyola, P.; Kullberg, B.; Brown, A.; Odds, F.; Flores-Carreon, A.; Gow, N. Endoplasmic reticulum alpha-glycosidases of Candida albicans are required for N glycosylation, cell wall integrity, and normal host-fungus interaction (2007), Eukaryot. Cell, 6, 2184-2193 .
[Torre-Bouscoulet 2004] Torre-Bouscoulet, M.; Lopez-Romero, E.; Balcazar-Orozco, R.; Calvo-Mendez, C.; Flores-Carreon, A. Partial purification and biochemical characterization of a soluble alpha-glucosidase II-like activity from Candida albicans (2004), FEMS Microbiol. Lett., 236, 123-128 .
[Taylor 2000] Taylor, M.; Ross, H.; McRae, D.; Stewart, D.; Roberts, I.; Duncan, G.; Wright, F.; Millam, S.; Davies, H. A potato α-glucosidase gene encodes a glycoprotein-processing alpha-glucosidase II-like activity. Demonstration of enzyme activity and effects of down-regulation in transgenic plants (2000), Plant J., 24, 305-316 .
[Levy-Ontman 2015] Levy-Ontman, O.; Fisher, M.; Shotland, Y.; Tekoah, Y.; Malis Arad, S. Insight into glucosidase II from the red marine microalga Porphyridium sp. (Rhodophyta) (2015), J. Phycol., 51, 1075-1087 .
[Satoh 2016a] Satoh, T.; Toshimori, T.; Noda, M.; Uchiyama, S.; Kato, K. Interaction mode between catalytic and regulatory subunits in glucosidase II involved in ER glycoprotein quality control (2016), Protein Sci., 25, 2095-2101 .
[Satoh 2016b] Satoh, T.; Toshimori, T.; Yan, G.; Yamaguchi, T.; Kato, K. Structural basis for two-step glucose trimming by glucosidase II involved in ER glycoprotein quality control (2016), Sci. Rep., 6, 20575 .
[Cui 2016] Cui, J.; Chen, B.; Wang, H.; Han, Y.; Chen, X.; Zhang, W. Glucosidase II beta-subunit, a novel substrate for caspase-3-like activity in rice, plays as a molecular switch between autophagy and programmed cell death (2016), Sci. Rep., 6, 31764 .